Postulated mechanism of pseudo-Cushing syndrome in our patient
Case report: Pheochromocytoma-induced pseudo-Cushing’s syndrome. Małgorzata Bobrowicz, et al. Front Endocrinol (Lausanne). 2024;15(NA). PMC11685751, F4

Postulated mechanism of pseudo-Cushing syndrome in our patient. Abundant and chronic secretion of catecholamines leads to hypermetabolic and proinflammatory state that in turn activates HPA axis. Cortisol may potentiate the secretion of catecholamines by increasing the expression of thyrosine hydroxylase (TH), a rate-limiting enzyme in the catecholamine synthesis pathway; and phenylethanolamine N-methyltransferase, a key enzyme in noradrenaline-to-adrenaline conversion. A glucocorticoid-dependent positive-feedback loop may potentiate ACTH release. Created with BioRender

Possible Homo sapiens genes, matched automatically to the figure's text: CRH
